# CapaR
Organism: Drosophila melanogaster
Protein name: Neuropeptides capa receptor

Ligands in cell-cell communication lists:
1. Capa (Cardio acceleratory peptide 2b): listed by FlyPhoneDB, FlyPhoneDB2; other; high rank; annotation